HDAC1: innate immunity interactions
Curated in InnateDB. Organism: Homo sapiens.

BCL11B physically interacts with HDAC1 (physical interaction). coimmunoprecipitation, T cell, T-lymphocyte cell line, PMID 16091750; pull down, PMID 16091750
CCND1 physically interacts with HDAC1 (physical interaction; CCND1 dna). chromatin immunoprecipitation assays, epithelial cell, colorectal cancer cell line, PMID 17146436
CDKN1A interacts with HDAC1 (physical association; CDKN1A dna). chromatin immunoprecipitation assay, gastric adenocarcinoma cell line, PMID 19049980; chromatin immunoprecipitation assay, epithelial cell, cervical cancer cell line, PMID 16287849
CIITA interacts with HDAC1 (physical association). anti tag coimmunoprecipitation, epithelial cell, embryonic kidney cell line, PMID 12697811
CTNNB1 physically interacts with HDAC1 (physical interaction). anti tag coimmunoprecipitation, PMID 10958684
CUX2 interacts with HDAC1 (physical association). affinity chromatography technology, monocyte, histiocytic lymphoma cell, PMID 10075672
Complex of 3 interactors (physical association). coimmunoprecipitation, T cell, PMID 15870198
Complex of 3 interactors (physical association). coimmunoprecipitation, epithelial cell, cervical cancer cell line, PMID 16287849
Complex of 4 interactors (physical association). chromatin immunoprecipitation assays, T cell, T-cell lymphoma cell, PMID 15870198
EGR1 interacts with HDAC1 (physical association; HDAC1 dna). chromatin immunoprecipitation array, monocyte, peripheral blood, PMID 19374776
GFI1 interacts with HDAC1 (physical association). affinity chromatography technology, PMID 16287849; coimmunoprecipitation, epithelial cell, cervical cancer cell line, PMID 16287849
HDAC1 interacts with FOS (physical association; FOS dna). chromatin immunoprecipitation assay, T cell, peripheral blood mononuclear cell, PMID 17056544
HDAC1 interacts with IL2 (physical association; IL2 dna). chromatin immunoprecipitation assay, T cell, peripheral blood, PMID 21976679; chromatin immunoprecipitation assay, T cell, peripheral blood mononuclear cell, PMID 17056544
HDAC1 interacts with IL8 (physical association; IL8 dna). chromatin immunoprecipitation assay, astrocyte, astrocytoma cell line, PMID 27913583
HDAC1 interacts with MECOM (physical association). affinity chromatography technology, PMID 11552981; affinity chromatography technology, PMID 11568182; anti bait coimmunoprecipitation, epithelial cell, ovary adenocarcinoma cell line, PMID 23858473
HDAC1 interacts with PTGS2 (physical association; PTGS2 dna). chromatin immunoprecipitation assay, epithelial cell, carcinoma cell line, PMID 18820298
HDAC1 interacts with RB1 (physical association). pull down, PMID 10228159; coimmunoprecipitation, monocyte, histiocytic lymphoma cell, PMID 15485920; gst pull down, PMID 15485920; affinity chromatography technology, PMID 10734134; pull down, PMID 15003538; pull down, PMID 9468140; pull down, PMID 9988677; pull down, PMID 9468139; pull down, PMID 11684023; pull down, PMID 9724731; pull down, PMID 10615135; coimmunoprecipitation, PMID 11447271
HDAC1 interacts with RB1 (physical association). pull down, PMID 10228159; experimental interaction detection, PMID 9468139; affinity chromatography technology, PMID 9468140; affinity chromatography technology, PMID 9724731; coimmunoprecipitation, PMID 10779361; affinity chromatography technology, PMID 15485920; affinity chromatography technology, PMID 11583987; affinity chromatography technology, PMID 11839806; affinity chromatography technology, PMID 11158299; affinity chromatography technology, PMID 12473678; affinity chromatography technology, PMID 16766265; affinity chromatography technology, PMID 19081374; affinity chromatography technology, PMID 10779361; affinity chromatography technology, PMID 10778858; affinity chromatography technology, PMID 9468139; affinity chromatography technology, PMID 15044952; affinity chromatography technology, PMID 17827154; affinity chromatography technology, PMID 10958676; affinity chromatography technology, PMID 12466959; affinity chromatography technology, PMID 9491888; affinity chromatography technology, PMID 10490602; anti bait coimmunoprecipitation, T cell, T-lymphocyte cell line, PMID 9468139; affinity chromatography technology, PMID 10499802; affinity chromatography technology, PMID 21900881; pull down, PMID 17341466; affinity chromatography technology, PMID 23752268; anti bait coimmunoprecipitation, PMID 22615382
HDAC1 interacts with Stat3 (physical association). pull down, epithelial cell, embryonic kidney cell line, PMID 24013128
HDAC1 physically interacts with MBD3L2 (physical interaction). gst pull down, kidney cell line, PMID 15701600; pull down, PMID 15701600
HDAC1 physically interacts with RAP1A (physical interaction). antibody array, umbilical vein endothelial cell line, PMID 15207703
HDAC1 physically interacts with TAB2 (physical interaction). gst pull down, PMID 12150997; pull down, PMID 12150997
HIF1A interacts with HDAC1 (physical association). anti bait coimmunoprecipitation, PMID 16511565; anti tag coimmunoprecipitation, epithelial cell, embryonic kidney cell line, PMID 17273746; affinity chromatography technology, PMID 16511565; affinity chromatography technology, PMID 17273746; affinity chromatography technology, PMID 21148070; affinity chromatography technology, PMID 24015760
IGHE interacts with HDAC1 (physical association; IGHE dna). chromatin immunoprecipitation assay, B cell, peripheral blood mononuclear cell, PMID 20926124
MMP9 interacts with HDAC1 (physical association; MMP9 dna). chromatin immunoprecipitation assay, epithelial cell, connective tissue, PMID 22879913
MS4A2 interacts with HDAC1 (physical association; MS4A2 dna). chromatin immunoprecipitation assay, mast cell, leukemia cell line, PMID 16982898
MYC interacts with HDAC1 (physical association). chromatin immunoprecipitation assay, epithelial cell, cervical cancer cell line, PMID 16287849
NFKB1 physically interacts with HDAC1 (physical interaction; HDAC1 as enzyme). chromatin immunoprecipitation assays, T cell, acute lymphoblastic leukemia cell line, PMID 16778171
NFKB2 interacts with HDAC1 (physical association). coimmunoprecipitation, epithelial cell, non-small cell lung cancer cell, PMID 12808109
NFKBIA interacts with HDAC1 (physical association). anti tag coimmunoprecipitation, kidney cell line, PMID 15536134; coimmunoprecipitation, kidney cell line, PMID 15536134; coimmunoprecipitation, PMID 12972430
NR3C1 interacts with HDAC1 (physical association). affinity chromatography technology, PMID 15826950; affinity chromatography technology, PMID 16762839; anti tag coimmunoprecipitation, epithelial cell, embryonic kidney cell line, PMID 18028994
PPARG interacts with HDAC1 (physical association; PPARG dna). chromatin immunoprecipitation assay, epithelial cell, colorectal cancer cell line, PMID 21151932; chromatin immunoprecipitation assay, hepatocyte, hepatoma cell line, PMID 18619497
PTPN6 physically interacts with HDAC1 (physical interaction). chromatin immunoprecipitation assays, T cell, T-cell lymphoma cell, PMID 15870198
SMAD3 interacts with HDAC1 (physical association). anti tag coimmunoprecipitation, fibroblast, kidney, PMID 19049980
SMAD7 interacts with HDAC1 (physical association; SMAD7 dna). chromatin immunoprecipitation assay, gastric adenocarcinoma cell line, PMID 19049980
STAT1 physically interacts with HDAC1 (physical interaction). coimmunoprecipitation, melanoma cell line, PMID 16481475; affinity chromatography technology, fibrosarcoma cell line, PMID 14645718
STAT2 physically interacts with HDAC1 (physical interaction). affinity chromatography technology, fibrosarcoma cell line, PMID 14645718; coimmunoprecipitation, fibrosarcoma cell line, PMID 14645718
SUZ12 interacts with HDAC1 (physical association). anti bait coimmunoprecipitation, epithelial cell, prostate gland, PMID 24457600; affinity chromatography technology, PMID 24457600
TRAF6 interacts with HDAC1 (physical association). anti bait coimmunoprecipitation, B cell, B-cell lymphoma cell, PMID 18093978
ZBTB16 interacts with HDAC1 (physical association). anti tag coimmunoprecipitation, kidney cell line, PMID 19523849; affinity chromatography technology, PMID 11865059; affinity chromatography technology, PMID 9627120; affinity chromatography technology, PMID 19648967; affinity chromatography technology, PMID 24821727
ZNF219 interacts with HDAC1 (physical association). anti tag coimmunoprecipitation, epithelial cell, embryonic kidney cell line, PMID 26186194